Acetamiprid: biotransformation pathway (enviPath, EAWAG-SOIL)

Under aerobic conditions, 14C-NI-25 was rapidly degraded in soil with aerobic half-lives between 1 and 8 days with a few minor exceptions. Degradation leaded to mineralisation to a large extent for most of the cases. Acetamiprid was degraded to form IM-1-2 and IM-1-4 as major metabolites, possibly partially via the transient minor metabolite IM-1-3. IM-1-2 then metabolises quite quickly with a half-life of around 2 days.. IM-1-4, with a half-life between 4 and 140 days, was further slowly degraded to form the minor metabolite IC-0, which was mineralised rapidly to carbon dioxide. IM-1-5 was formed in various soils as a minor metabolite. Slow to no degradation of IM-1-5 was observed with a half-life around 300 days.